Participants:
- 1-octadecanoyl-2-(5Z,8Z,11Z,14Z-eicosatetraenoyl)-sn-glycero-3-phosphate [1-stearoyl-2-arachidonoyl-sn-glycero-3-phosphate(2−)]: CHEBI:77091; formula C41H71O8P, charge -2; SMILES CCCCC/C=C\C/C=C\C/C=C\C/C=C\CCCC(=O)O[C@H](COC(=O)CCCCCCCCCCCCCCCCC)COP(=O)([O-])[O-]
- H2O [water]: CHEBI:15377; formula H2O, charge 0; SMILES O
- 1-octadecanoyl-sn-glycero-3-phosphate [1-stearoyl-sn-glycero-3-phosphate(2−)]: CHEBI:74565; formula C21H41O7P, charge -2; SMILES CCCCCCCCCCCCCCCCCC(=O)OC[C@@H](O)COP(=O)([O-])[O-]
- (5Z,8Z,11Z,14Z)-eicosatetraenoate [arachidonate]: CHEBI:32395; formula C20H31O2, charge -1; SMILES CCCCC/C=C\C/C=C\C/C=C\C/C=C\CCCC(=O)[O-]
- H(+) [hydron]: CHEBI:15378; formula H, charge 1; SMILES [H+]
Reaction SMILES (left to right): CCCCC/C=C\C/C=C\C/C=C\C/C=C\CCCC(=O)O[C@H](COC(=O)CCCCCCCCCCCCCCCCC)COP(=O)([O-])[O-].[H]O[H]>>CCCCCCCCCCCCCCCCCC(=O)OC[C@@H](O)COP(=O)([O-])[O-].CCCCC/C=C\C/C=C\C/C=C\C/C=C\CCCC(=O)[O-].[H+]
Status: approved, chemically balanced.

Enzymes curated in Swiss-Prot (7 proteins, 7 organisms):
- Homo sapiens (Human): PLA2G4A, Cytosolic phospholipase A2 (P47712; physiological direction left-to-right; experimental; PMID:9425121)
- Bos taurus (Bovine): PLA2G4A, Cytosolic phospholipase A2 (A4IFJ5; physiological direction left-to-right; by similarity)
- Equus caballus (Horse): PLA2G4A, Cytosolic phospholipase A2 (O77793; physiological direction left-to-right; by similarity)
- Mus musculus (Mouse): Pla2g4a, Cytosolic phospholipase A2 (P47713; physiological direction left-to-right; by similarity)
- Oryctolagus cuniculus (Rabbit): PLA2G4A, Cytosolic phospholipase A2 (Q9TT38; physiological direction left-to-right; by similarity)
- Pongo abelii (Sumatran orangutan) (Pongo pygmaeus abelii): PLA2G4A, Cytosolic phospholipase A2 (Q5R8A5; physiological direction left-to-right; by similarity)
- Rattus norvegicus (Rat): Pla2g4a, Cytosolic phospholipase A2 (P50393; physiological direction left-to-right; by similarity)

Literature: PMID:9425121

These participants make up RHEA:40451: 1-octadecanoyl-2-(5Z,8Z,11Z,14Z-eicosatetraenoyl)-sn-glycero-3-phosphate + H2O = 1-octadecanoyl-sn-glycero-3-phosphate + (5Z,8Z,11Z,14Z)-eicosatetraenoate + H(+)
